Organism: Streptococcus agalactiae serotype Ia (strain ATCC 27591 / A909 / CDC SS700)

Sub-pathway: L-glutamate 5-semialdehyde from L-glutamate
Step 1 of 2: Glutamate 5-kinase, gene proB (SAK_0355), UniProt Q3K396, EC 2.7.2.11
  L-glutamate + ATP = L-glutamyl 5-phosphate + ADP [RHEA:14877]
  Location: Cytoplasm
  Evidence for the pathway: by sequence model
Step 2 of 2: Gamma-glutamyl phosphate reductase, gene proA (SAK_0356), UniProt Q3K395, EC 1.2.1.41
  L-glutamate 5-semialdehyde + phosphate + NADP(+) = L-glutamyl 5-phosphate + NADPH + H(+) [RHEA:19541]
  Location: Cytoplasm
  Function: Catalyzes the NADPH-dependent reduction of L-glutamate 5-phosphate into L-glutamate 5-semialdehyde and phosphate. The product spontaneously undergoes cyclization to form 1-pyrroline-5-carboxylate.
  Evidence for the pathway: by sequence model

Pathway: L-proline biosynthesis (amino-acid biosynthesis) in Streptococcus agalactiae serotype Ia (strain ATCC 27591 / A909 / CDC SS700).
